Reaction: UDP-3-O-[(3R)-3-hydroxyacyl]-alpha-D-glucosamine (MNXM1562497) + (3R)-3-Hydroxyacyl-[acyl-carrier protein] (MNXM738486) = UDP-2-N,3-O-bis[(3R)-3-hydroxyacyl]-alpha-D-glucosamine (MNXM1562498) + Acyl-carrier protein (MNXM740694)
Not balanced or not checked.
Compounds:
- UDP-3-O-[(3R)-3-hydroxyacyl]-alpha-D-glucosamine (MNXM1562497; keggC:C22409), C18H28N3O18P2*, charge 0, SMILES [*][C@@H](O)CC(=O)O[C@@H]1[C@@H](N)[C@@H](OP(=O)(O)OP(=O)(O)OC[C@H]2O[C@@H](N3C=CC(=O)NC3=O)[C@H](O)[C@@H]2O)O[C@H](CO)[C@H]1O
- (3R)-3-Hydroxyacyl-[acyl-carrier protein] (MNXM738486; keggC:C01271), C3H4O2S*2, charge 0, SMILES [*]SC(=O)C[C@@H]([*])O
- UDP-2-N,3-O-bis[(3R)-3-hydroxyacyl]-alpha-D-glucosamine (MNXM1562498; keggC:C22410), C21H31N3O20P2*2, charge 0, SMILES [*][C@@H](O)CC(=O)N[C@H]1[C@@H](OP(=O)(O)OP(=O)(O)OC[C@H]2O[C@@H](N3C=CC(=O)NC3=O)[C@H](O)[C@@H]2O)O[C@H](CO)[C@@H](O)[C@@H]1OC(=O)C[C@@H]([*])O
- Acyl-carrier protein (MNXM740694; keggC:C00229), H4S*, charge 0, SMILES [H]S[*]([H])([H])[H]

The same reaction in each source database:
- KEGG: (3R)-3-Hydroxyacyl-[acyl-carrier protein] + UDP-3-O-[(3R)-3-hydroxyacyl]-alpha-D-glucosamine <=> UDP-2-N,3-O-bis[(3R)-3-hydroxyacyl]-alpha-D-glucosamine + Acyl-carrier protein

Names: (3R)-3-hydroxyacyl-[acyl-carrier protein]:UDP-3-O-[(3R)-3-hydroxyacyl]-alpha-D-glucosamine N-acyltransferase; UDP-3-O-(3-hydroxymyristoyl)glucosamine N-acyltransferase
EC numbers: 2.3.1.191 (UDP-3-O-(3-hydroxymyristoyl)glucosamine N-acyltransferase)
Source identifiers: KEGG R12803
MetaNetX MNXR199001
